One subsystem of iCHOv1_DG44, a genome-scale metabolic model of Cricetulus griseus: 7 reactions and 8 genes.
The model file names no subsystems; reactions are grouped by the subsystem or pathway that their identifiers have in BiGG, VMH, KEGG or MetaCyc, so a group may be only a fragment of its pathway.

1. Lanosterol synthase, EC 5.4.99.7
   S Squalene 2 3 epoxide -> Lanosterol  (endoplasmic reticulum)
   Genes: Lss
   Rhea 14621, 14623; KEGG R03199; MetaNetX MNXR101117

2. C-14 sterol reductase
   4 4 dimethylcholesta 8 14 24 trienol + H+ + NADPH <-> 4 4 dimethylzymosterol + NADP+  (endoplasmic reticulum)
   Genes: Tm7sf2
   MetaNetX MNXR96383

3. Hydroxymethylglutaryl CoA reductase (ir), EC 1.1.1.34
   2 H+ + Hydroxymethylglutaryl CoA + 2 NADPH -> CoA + R Mevalonate + 2 NADP+  (peroxisome/glyoxysome)
   Genes: Hmgcr
   MetaNetX MNXR100659

4. Mevalonate kinase (atp), EC 2.7.1.36
   ATP + R Mevalonate -> R 5 Phosphomevalonate + ADP + H+  (peroxisome/glyoxysome)
   Genes: Mvk
   Rhea 17066, 17068; KEGG R02245; MetaNetX MNXR101495

5. Phosphomevalonate kinase, EC 2.7.4.2
   R 5 Phosphomevalonate + ATP -> R 5 Diphosphomevalonate + ADP  (peroxisome/glyoxysome)
   Genes: Pmvk
   Rhea 16341, 16344; KEGG R03245; MetaNetX MNXR103043

6. Diphosphomevalonate decarboxylase, EC 4.1.1.33
   R 5 Diphosphomevalonate + ATP -> ADP + CO2 + Isopentenyl diphosphate + Phosphate  (peroxisome/glyoxysome)
   Genes: Mvd
   Rhea 23735, 23734; KEGG R01121; MetaNetX MNXR97776

7. Isopentenyl-diphosphate D-isomerase, EC 5.3.3.2
   Isopentenyl diphosphate <-> Dimethylallyl diphosphate  (peroxisome/glyoxysome)
   Genes: Idi1 or Idi2
   Rhea 23286, 23287; KEGG R01123; MetaNetX MNXR100796

Subsystem: Steroid biosynthesis